Nrf2 is bound to Keap1 in the cytoplasm
New Player on An Old Field; the Keap1/Nrf2 Pathway as a Target for Treatment of Type 2 Diabetes and Metabolic Syndrome. Dionysios V Chartoumpekis, et al. Curr Diabetes Rev. 2013 Mar;9(2):137-145. PMC3601410, F1

Nrf2 is bound to Keap1 in the cytoplasm. Keap1 acts as a substrate adaptor protein for the cullin 3-containing E3-ligase complex and targets Nrf2 for ubuquination. Then, Nrf2 is led to proteasome mediated degradation. Electrophilic and oxidative stressors or pharmacological inducers of Nrf2 signaling (CDDO-Im and sulforaphane) interact with cysteine thiols of Keap1to disrupt Nrf2 sequestration and proteolytic marking. Nrf2 can now accumulate, translocate into the nucleus and form heterodimers with the small Maf proteins, bind to Antioxidant Response Element (ARE) sequences in the regulatory domain of its target genes and activate their transcription. Nrf2; nuclear erythroid factor 2 like 2, Keap1; kelch-like ECH-associated protein 1, CDDO-Im; 1-[2-cyano-3,12-dioxooleana-1,9(11)-dien- 28-oyl]imidazole, Ub;ubiquitin, Maf; avian musculoaponeurotic fibrosarcoma AS42 oncogene homolog, Nqo1; NAD(P)H dehydrogenase, quinone 1, Gst;glutathione S-transferase, Ho-1; heme oxygenase-1.

Automatic matches of the figure's words to Homo sapiens gene names (unchecked): KEAP1, NQO1, MAF
